The FezAB Iron Transporter (FezAB) Family (TC 9.A.83)
=====================================================

Transporter Classification Database family. Class 9: Incompletely Characterized Transport Systems; subclass 9.A: Recognized transporters of unknown biochemical mechanism. 1 transport systems.

9.A.83.1.1  FezAB iron transport system where FezA is a membrane protein with 131 aas and 1 N-terminal TMS, and FezB is an ATPase of the P-type ATPase family with highest similarity in TCDB to the protein with TC# 3.A.3.32.1 (53% identity) (Pi et al. 2023). FezB has 699 aas and may have as many as 10 TMSs. However, all member of TC family 3.A.3.32 are predicted to have fewer than 10 TMSs. The function identified for this protein indicates that all members of subfamily 3.A.3.32 may transport iron, probably in the ferric iron valency.
  Example: FezAB of Clostridioides difficile
  Substrates: ion, metabolite
  Proteins: SPP1 (P10451) - Osteopontin - Homo sapiens (Human); ITGA9 (Q13797) - Integrin alpha-9 - Homo sapiens (Human)